Organism: Homo sapiens
Source: HGNC, mainclass

Members (7):
1. CASP10, CASP8, CFLAR, DEDD, DEDD2, FADD, PEA15

Category: Death effector domain containing